Reaction class: N1b-N1d:*+*-C1a+O3a:C1a+C1a-C1a+C1a
KEGG reaction class RC00734 (atom-type changes at the reaction centre, the different atoms and the matched atoms)

Substrate-product pairs:
Dimethylamine / Trimethylamine N-oxide

Reactions:
Trimethylamine N-oxide <=> Dimethylamine + Formaldehyde (R02512)

Pathways:
Methane metabolism (rn00680)
Metabolic pathways (rn01100)
Microbial metabolism in diverse environments (rn01120)
